Aldol Followed by Transesterification Or Dealkylation-Decarboxylation Pathways
Catalyst-Free Gas-Phase Synthesis of Pyrones via Thermally
Induced Aldol Condensation of Acetoacetate Derivatives Using GC–MS. Fernando Garcia, et al. ACS Omega. 2026 Mar 01;11(9). PMC12980194, F3
